Saponins, the Unexplored Secondary Metabolites in Plant Defense: Opportunities in Integrated Pest Management
Saponins, the Unexplored Secondary Metabolites in Plant Defense: Opportunities in Integrated Pest Management. Adnan Shakeel, et al. Plants (Basel). 2025 Mar;14(6). PMC11944338, F3

Schematic representation of saponin biosynthetic pathway in plants
